Organism: Mus musculus

Receptors in cell-cell communication lists:
Uts2r (Urotensin-2 receptor): listed by Baccin 2020, Cain 2020, CellChatDB v2, CellTalkDB, ConnectomeDB2025, LIANA mouse consensus, NicheNet v1, OmniPath ligrecextra, Skelly 2018, Yuzwa 2016; [this ligand] signalling; secreted signaling; KEGG: mmu04080; inferred from the human pair; stimulation; secreted ligand; curators' verdict: not expressed; PMID 23293629, 17931747, 10581185, 14550283, 12238917, 15109617, 15852036, 11976263, 10499587, 10548501, 10559967
Adra1a (Alpha-1A adrenergic receptor): listed by NicheNet v1; predicted
Adra1b (Alpha-1B adrenergic receptor): listed by NicheNet v1; predicted
Adra1d (Alpha-1D adrenergic receptor): listed by NicheNet v1; predicted
Agtr1a (Type-1 angiotensin II receptor A): listed by NicheNet v1; predicted
Avpr1a (Vasopressin V1a receptor): listed by NicheNet v1; predicted
Avpr1b (Vasopressin V1b receptor): listed by NicheNet v1; predicted
Bdkrb1 (B1 bradykinin receptor): listed by NicheNet v1; predicted
Bdkrb2 (B2 bradykinin receptor): listed by NicheNet v1; predicted
Casr (Extracellular calcium-sensing receptor): listed by NicheNet v1; predicted
Cckar (Cholecystokinin receptor type A): listed by NicheNet v1; predicted
Cckbr (Gastrin/cholecystokinin type B receptor): listed by NicheNet v1; predicted
Chrm1 (Muscarinic acetylcholine receptor M1): listed by NicheNet v1; predicted
Chrm3 (Muscarinic acetylcholine receptor M3): listed by NicheNet v1; predicted
Chrm5 (Muscarinic acetylcholine receptor M5): listed by NicheNet v1; predicted
Cysltr1 (Cysteinyl leukotriene receptor 1): listed by NicheNet v1; predicted
Cysltr2 (Cysteinyl leukotriene receptor 2): listed by NicheNet v1; predicted
Ednra (Endothelin-1 receptor): listed by NicheNet v1; predicted
Ednrb (Endothelin receptor type B): listed by NicheNet v1; predicted
F2r (Proteinase-activated receptor 1): listed by NicheNet v1; predicted
F2rl1 (Proteinase-activated receptor 2): listed by NicheNet v1; predicted
F2rl2 (Proteinase-activated receptor 3): listed by NicheNet v1; predicted
F2rl3 (Proteinase-activated receptor 4): listed by NicheNet v1; predicted
Fas (Tumor necrosis factor receptor superfamily member 6): listed by NicheNet v1; predicted
Ffar1 (Free fatty acid receptor 1): listed by NicheNet v1; predicted
Ffar2 (Free fatty acid receptor 2): listed by NicheNet v1; predicted
Ffar3 (Free fatty acid receptor 3): listed by NicheNet v1; predicted
Fpr2 (Formyl peptide receptor 2): listed by NicheNet v1; predicted
Gcgr (Glucagon receptor): listed by NicheNet v1; predicted
Ghsr (Growth hormone secretagogue receptor type 1): listed by NicheNet v1; predicted
Gnrhr (Gonadotropin-releasing hormone receptor): listed by NicheNet v1; predicted
Gpr132 (Probable G protein-coupled receptor 132): listed by NicheNet v1; predicted
Gpr17 (Uracil nucleotide/cysteinyl leukotriene receptor): listed by NicheNet v1; predicted
Gpr4 (G protein-coupled receptor 4): listed by NicheNet v1; predicted
Gpr65 (G protein-coupled receptor 65): listed by NicheNet v1; predicted
Gpr68 (G protein-coupled receptor 68): listed by NicheNet v1; predicted
Gprc6a (G protein-coupled receptor family C group 6 member A): listed by NicheNet v1; predicted
Grm1 (Metabotropic glutamate receptor 1): listed by NicheNet v1; predicted
Grm5 (Metabotropic glutamate receptor 5): listed by NicheNet v1; predicted
Grpr (Gastrin-releasing peptide receptor): listed by NicheNet v1; predicted
Hcrtr1 (Orexin/Hypocretin receptor type 1): listed by NicheNet v1; predicted
Hcrtr2 (Orexin receptor type 2): listed by NicheNet v1; predicted
Hrh1 (Histamine H1 receptor): listed by NicheNet v1; predicted
Htr2a (5-hydroxytryptamine receptor 2A): listed by NicheNet v1; predicted
Htr2b (5-hydroxytryptamine receptor 2B): listed by NicheNet v1; predicted
Htr2c (5-hydroxytryptamine receptor 2C): listed by NicheNet v1; predicted
Kiss1r (KiSS-1 receptor): listed by NicheNet v1; predicted
Lpar1 (Lysophosphatidic acid receptor 1): listed by NicheNet v1; predicted
Lpar2 (Lysophosphatidic acid receptor 2): listed by NicheNet v1; predicted
Lpar3 (Lysophosphatidic acid receptor 3): listed by NicheNet v1; predicted
Lpar4 (Lysophosphatidic acid receptor 4): listed by NicheNet v1; predicted
Lpar5 (Lysophosphatidic acid receptor 5): listed by NicheNet v1; predicted
Lpar6 (Lysophosphatidic acid receptor 6): listed by NicheNet v1; predicted
Ltb4r1: listed by NicheNet v1; predicted
Ltb4r2 (Leukotriene B4 receptor 2): listed by NicheNet v1; predicted
Mchr1 (Melanin-concentrating hormone receptor 1): listed by NicheNet v1; predicted
Nmbr (Neuromedin-B receptor): listed by NicheNet v1; predicted
Nmur1 (Neuromedin-U receptor 1): listed by NicheNet v1; predicted
Nmur2 (Neuromedin-U receptor 2): listed by NicheNet v1; predicted
Npffr1: listed by NicheNet v1; predicted
Npffr2 (Neuropeptide FF receptor 2): listed by NicheNet v1; predicted
Npsr1 (Neuropeptide S receptor): listed by NicheNet v1; predicted
Ntsr1 (Neurotensin receptor type 1): listed by NicheNet v1; predicted
Ntsr2 (Neurotensin receptor type 2): listed by NicheNet v1; predicted
Opn4 (Melanopsin): listed by NicheNet v1; predicted
Oxtr (Oxytocin receptor): listed by NicheNet v1; predicted
P2ry1 (P2Y purinoceptor 1): listed by NicheNet v1; predicted
P2ry10 (Putative P2Y purinoceptor 10): listed by NicheNet v1; predicted
P2ry2 (P2Y purinoceptor 2): listed by NicheNet v1; predicted
P2ry6 (P2Y purinoceptor 6): listed by NicheNet v1; predicted
Prokr1 (Prokineticin receptor 1): listed by NicheNet v1; predicted
Prokr2 (Prokineticin receptor 2): listed by NicheNet v1; predicted
Ptafr (Platelet-activating factor receptor): listed by NicheNet v1; predicted
Ptger1 (Prostaglandin E2 receptor EP1 subtype): listed by NicheNet v1; predicted
Ptgfr (Prostaglandin F2-alpha receptor): listed by NicheNet v1; predicted
Qrfpr (Pyroglutamylated RF-amide peptide receptor): listed by NicheNet v1; predicted
Tacr1 (Substance-P receptor): listed by NicheNet v1; predicted
Tacr2 (Substance-K receptor): listed by NicheNet v1; predicted
Tacr3 (Neuromedin-K receptor): listed by NicheNet v1; predicted
Tbxa2r (Thromboxane A2 receptor): listed by NicheNet v1; predicted
Trhr (Thyrotropin-releasing hormone receptor): listed by NicheNet v1; predicted
Xcr1 (Chemokine XC receptor 1): listed by NicheNet v1; predicted

Ligand: Uts2
Protein name: Urotensin-2